TBX6: pathway-derived functional interactions
Reactome functional interaction network. Organism: Homo sapiens.

- TBX6 acts on [activation, same complex, shared input] HES7.
- TBX6 inhibits (-) and is acted on by [activation, inhibition] FGF8, WNT3A.
- TBX6 is acted on by [expression control] CTCF, RAD21, SIX5.
- TBX6 is functionally linked, without direction, to [same complex, same reaction, shared input] CTNNB1, LEF1, NOTCH1, RBPJ.
- TBX6 is functionally linked, without direction, to [same complex, shared input] ADRM1, PSMA1, PSMA2, PSMA3, PSMA4, PSMA5, PSMA6, PSMA7, PSMB1, PSMB2, PSMB3, PSMB4, PSMB5, PSMB6, PSMB7, PSMC1, PSMC2, PSMC3, PSMC4, PSMC5, PSMC6, PSMD1, PSMD11, PSMD12, PSMD13, PSMD14, PSMD2, PSMD3, PSMD6, PSMD7, PSMD8, RIPPLY2, SEM1.
- TBX6 is functionally linked, without direction, to [same reaction] TBXT.